FMNL1: innate immunity interactions
Curated in InnateDB. Organism: Homo sapiens.

- APP interacts with FMNL1 (physical association). protein array, PMID 21832049